Automatic matches of the figure's words to Homo sapiens gene names (unchecked): TFPI, PC, PLG, APC, CS

Caption: (A) The inflammatory, coagulation, and fibrinolytic pathways are linked at many levels, leading to organ failure and eventually death. (B) The coagulation and fibrinolytic pathways rely on the function of endothelial proteins and protein complexes. Dysfunctional regulatory mechanisms in meningococcal disease include endothelial (protein C pathway) and plasma (TFPI, antithrombin, PAI) factors.
Paper: Pathophysiology of meningococcal meningitis and septicaemia. N Pathan, et al. Arch Dis Child. 2003 Jul;88(7):601-607. PMC1763171, F2
Pathway figure: The inflammatory, coagulation, and fibrinolytic pathways are linked at many levels, leading to organ failure and eventually death
